Pathway: 7,8-dihydroneopterin triphosphate biosynthesis
Organism: Xanthomonas oryzae pv. oryzae (strain MAFF 311018)

Class: Cofactor biosynthesis

Sub-pathway: 7,8-dihydroneopterin triphosphate from GTP
Step 1 of 1: GTP cyclohydrolase FolE2, gene folE2 (XOO2248), UniProt Q2P374, EC 3.5.4.16
  GTP + H2O = 7,8-dihydroneopterin 3'-triphosphate + formate + H(+) [RHEA:17473]
  Function: Converts GTP to 7,8-dihydroneopterin triphosphate.
  Evidence for the pathway: by sequence model
